Organism: Bos taurus
Type: enzyme
EC: 7.2.1.3
General function: Involved in iron ion binding
Specific function: Two-heme-containing cytochrome that catalyzes ascorbate-dependent trans-membrane ferric-chelate reduction.

Associated metabolites
Iron; Heme

Protein: Cytochrome b561 domain-containing protein 2 (gene CYB561D2, UniProt Q5E965, BMDBP01551)